MNXR167984: arachidonate 12-lipoxygenase

Reaction: (8Z,11Z,14Z)-eicosatrienoate (MNXM1370278) + O2 (MNXM735438) = (12S)-hydroperoxy-(8Z,10E,14Z)-eicosatrienoate (MNXM146707)
Mass and charge balanced.
EC numbers: 1.13.11.31 (arachidonate 12-lipoxygenase)

The same reaction in each source database:
- Rhea 41328: (8Z,11Z,14Z)-eicosatrienoate + O2 = (12S)-hydroperoxy-(8Z,10E,14Z)-eicosatrienoate
- Rhea 43468: (8Z,11Z,14Z)-eicosatrienoate + O2 = (8Z,10E,14Z)-12-hydroperoxyeicosatrienoate
- SABIO-RK 14338: O2 + 8,11,14-Eicosatrienoate = (8Z,10E,14Z)-(12S)-12-Hydroperoxyeicosa-8,10,14-trienoate
